dchs1b (ZFIN:ZDB-GENE-050208-41)
GO-CAM causal activity model. Organism: Danio rerio.

Annotated activities:
- dchs1b acts causally upstream of or within microtubule cytoskeleton organization [mutant phenotype: PMID 26160902]
- dchs1b acts causally upstream of or within atrioventricular canal development [mutant phenotype: PMID 26258302]
- dchs1b acts causally upstream of or within cortical granule exocytosis [mutant phenotype: PMID 26160902]
- dchs1b acts causally upstream of or within egg activation [mutant phenotype: PMID 26160902]